Relations of Homo sapiens FBXO33 in Comparative Toxicogenomics Database, through Pathway Commons

FBXO33 is affected by Delta(9)-tetrahydrocannabinol [PMID 29691375]; N(alpha)-methyl-L-tryptophan [PMID 31054353]; Vincristine [PMID 23649840]; Zinc deficiency [PMID 18593933]; atrazine [PMID 22378314]; benzo[a]pyrene [PMID 27901495]; cadmium atom [PMID 35301059]; clothianidin [PMID 31626844]; dicrotophos [PMID 28302478]; ozone [PMID 35430440]; paracetamol [PMID 21420995, 33387578]; sunitinib [PMID 31533062]; trichostatin A [PMID 28542535]; urethane [PMID 28818685]; valproic acid [PMID 25979313, 29154799].